SynGO synapse annotation of Mgll
Organism: Mus musculus
Type: Gene Ontology causal activity model
Rationale: Figure 3: Depolarization-induced suppression of excitation was prolonged at climbing fibers-Purkinje cell and parallel fibers-Purkinje cell synapses in granule cell-specific and global monoacylglycerol lipase (aka. MGL, gene MGLL) knockout mice. Figure 5: Depolarization-induced suppression of inhibition was prolonged at stellate cells-Purkinje cell but not basket cell-Purkinje cell synapses in global monoacylglycerol lipase (aka. MGL, gene MGLL) knockout mice.. Experimental description: Result section, describing that mice were used in immuno EM: "The density of MGL labeling was calculated as the mean number of metal particles per 1 μm2 of each element in wild-type and global MGL-KO mice. Statistically significant MGL labeling was found only in PF terminals and the BG (Fig. 1H)." MGL antibody was produced at PMID:21613483 "For production of the MGL antibody, a cDNA fragment encoding the N-terminal 35 amino acids (NCBI reference sequence NM_011844) was subcloned into BamHI/EcoRI site of pGEX4T-2 plasmid (GE Healthcare) for expression of glutathione S-transferase fusion proteins."

Annotated activities:
1. activity of Mgll [knockout, patch-clamp recording: PMID 22783023]
   part of: regulation of retrograde trans-synaptic signaling by endocanabinoid (occurs in cerebellar climbing fiber to Purkinje cell synapse) [PMID 22783023]

2. activity of Mgll [knockout, patch-clamp recording: PMID 22783023]
   part of: regulation of retrograde trans-synaptic signaling by endocanabinoid (occurs in parallel fiber to Purkinje cell synapse) [PMID 22783023]

Gene products: Mgll